# SEC61G
Organism: Homo sapiens
Identifier: P60059
Protein name: Protein transport protein Sec61 subunit gamma

Regulation collected from pathway and interaction resources:
1. AR (Androgen receptor) regulates transcription of SEC61G [HTRIdb; PMID 20610535]

Intercellular roles and location: intracellular, transmembrane